A compound

Properties:
- Formula: C31H48O2
- Exact mass: 452.3654
- Mol weight: 452.71

Reactions:
- Phylloquinone + NADH + H+ <=> this compound + NAD+ (R03816, EC 1.6.5.2)
- Demethylphylloquinol + S-Adenosyl-L-methionine <=> this compound + S-Adenosyl-L-homocysteine (R04994, EC 2.1.1.329)
- Gla protein + Vitamin K1 epoxide + H2O <=> Gla protein precursor + this compound + CO2 + Oxygen (R05144, EC 4.1.1.90)

Pathways:
- Ubiquinone and other terpenoid-quinone biosynthesis (map00130)
- Metabolic pathways (map01100)
- Biosynthesis of secondary metabolites (map01110)
- Biosynthesis of cofactors (map01240)

Modules:
- Phylloquinone biosynthesis, chorismate (+ phytyl-PP) => this compound (M00932)

Classification:
- Lipids > PR  Prenol lipids > PR02 Quinones and hydroquinones > PR0203 Vitamin K

The compound described above: Phylloquinol
KEGG compound C03313
Also called: Vitamin K1 hydroquinone; Phytonadiol

Cross-references:
- CAS: 572-96-3
- PubChem: 6166
- ChEBI: 28433
- LIPIDMAPS: LMPR02030030
- J-GLOBAL: J188.437I
